excinuclease ABC subunit C UvrABC endonuclease subunit C; UvrC (uvrC, PA2585)

Organism: Pseudomonas aeruginosa PAO1
Location: Cytoplasmic
General function: DNA metabolic process, nucleotide-excision repair, DNA incision, DNA repair
Specific function: protein binding, DNA binding, excinuclease ABC activity

Gene Ontology:
Component: cytoplasm; excinuclease repair complex
Function: protein binding; DNA binding; excinuclease ABC activity
Process: DNA metabolic process; nucleotide-excision repair, DNA incision; DNA repair